# Guanine nucleotide-binding protein G(I)/G(S)/G(O) subunit gamma-T2 (gene GNGT2, UniProt P50154, BMDBP02201)

Organism: Bos taurus
Type: enzyme
General function: Involved in signal transducer activity
Specific function: Guanine nucleotide-binding proteins (G proteins) are involved as a modulator or transducer in various transmembrane signaling systems. The beta and gamma chains are required for the GTPase activity, for replacement of GDP by GTP, and for G protein-effector interaction.

## Associated metabolites
Guanine